Torres2019 - Contextualized P. pastoris GSMM under glucose growth and various oxygenation levels (BioModels MODEL1910040001): Histidine Metabolism
Organism: Komagataella pastoris
19 reactions and 11 genes.

reaction | equation | compartment | EC | gene rule | PMID
allantoinase, reversible reaction | H2O + Allantoin → H+ + Allantoate | cytosol | 3.5.2.5 | COBRAProtein668 [PAS_chr1-3_0023] | -
Allantoate amidinohydrolase, reversible | H2O + Allantoate → (-)-Ureidoglycolate + Urea | cytosol | 3.5.3.4 | COBRAProtein667 [PAS_chr2-1_0749] | -
Ureidoglycolate hydrolase | H2O + 2 H+ + (-)-Ureidoglycolate → CO2 + 2 Ammonium + Glyoxylate | cytosol | 3.5.3.19 | COBRAProtein971 [PAS_chr2-1_0292] | -
ATP phosphoribosyltransferase | ATP + 5-Phospho-alpha-D-ribose 1-diphosphate → Diphosphate + 1-(5-Phosphoribosyl)-ATP | cytosol | 2.4.2.17 | COBRAProtein692 [PAS_chr1-4_0234] | -
phosphoribosyl-ATP pyrophosphatase | H2O + 1-(5-Phosphoribosyl)-ATP → Diphosphate + H+ + 1-(5-Phosphoribosyl)-AMP | cytosol | 3.6.1.31 | COBRAProtein509 [PAS_chr1-4_0160] | -
phosphoribosyl-AMP cyclohydrolase | H2O + 1-(5-Phosphoribosyl)-AMP → 1-(5-Phosphoribosyl)-5-[(5-phosphoribosylamino)methylideneamino]imidazole-4-carboxamide | cytosol | 3.5.4.19 | COBRAProtein509 [PAS_chr1-4_0160] | -
1-(5-phosphoribosyl)-5-[(5-phosphoribosylamino)methylideneamino)imidazole-4-carboxamide isomerase (irreversible) | 1-(5-Phosphoribosyl)-5-[(5-phosphoribosylamino)methylideneamino]imidazole-4-carboxamide → 5-[(5-phospho-1-deoxyribulos-1-ylamino)methylideneamino]-1-(5-phosphoribosyl)imidazole-4-carboxamide | cytosol | 5.3.1.16 | COBRAProtein908 [PAS_chr4_0343] | -
Imidazole-glycerol-3-phosphate synthase | L-Glutamine + 5-[(5-phospho-1-deoxyribulos-1-ylamino)methylideneamino]-1-(5-phosphoribosyl)imidazole-4-carboxamide → H+ + L-Glutamate + D-erythro-1-(Imidazol-4-yl)glycerol 3-phosphate + 5-Amino-1-(5-Phospho-D-ribosyl)imidazole-4-carboxamide | cytosol | 2.4.2.- | COBRAProtein825 [PAS_chr4_0703] | -
imidazoleglycerol-phosphate dehydratase | D-erythro-1-(Imidazol-4-yl)glycerol 3-phosphate → H2O + 3-(Imidazol-4-yl)-2-oxopropyl phosphate | cytosol | 4.2.1.19 | COBRAProtein826 [PAS_chr3_0788] | -
histidinol-phosphate transaminase | L-Glutamate + 3-(Imidazol-4-yl)-2-oxopropyl phosphate → 2-Oxoglutarate + L-Histidinol phosphate | cytosol | 2.6.1.9 | COBRAProtein44 [PAS_chr2-1_0684] | -
histidinol-phosphatase | H2O + L-Histidinol phosphate → Phosphate + L-Histidinol | cytosol | 3.1.3.15 | COBRAProtein818 [PAS_chr1-1_0397] | -
histidinol dehydrogenase (step 1) | NAD+ + L-Histidinol → H+ + NADH + L-Histidinal | cytosol | 1.1.1.23 | COBRAProtein509 [PAS_chr1-4_0160] | -
histidinol dehydrogenase (step 2) | H2O + NAD+ + L-Histidinal → 2 H+ + NADH + L-Histidine | cytosol | 1.1.1.23 | COBRAProtein509 [PAS_chr1-4_0160] | -
hnRNP arginine N-methyltransferase | S-Adenosyl-L-methionine + L-Histidine → H+ + S-Adenosyl-L-homocysteine + N(pai)-Methyl-L-histidine | cytosol | 2.1.1.- | COBRAProtein144 [PAS_chr1-3_0033] | -
histidase | L-Histidine → Ammonium + Urocanate | cytosol | 4.3.1.3 | - | -
urocanase | H2O + Urocanate → 4-Imidazolone-5-propanoate | cytosol | 4.2.1.49 | - | -
imidazolonepropionase | H2O + 4-Imidazolone-5-propanoate → N-Formimino-L-glutamate | cytosol | 3.5.2.7 | - | -
Glutamate formimidoyltransferase | Tetrahydrofolate + N-Formimino-L-glutamate → L-Glutamate + 5-Formiminotetrahydrofolate | cytosol | 2.1.2.5 | - | -
formimidoyltransferase cyclodeaminase | 2 H+ + 5-Formiminotetrahydrofolate → Ammonium + 5,10-Methenyltetrahydrofolate | cytosol | 4.3.1.4 | - | -